Main pathways involved in CD40-TRAF signaling
CD40 in coronary artery disease: a matter of macrophages?. Matthijs F. Jansen, et al. Basic Res Cardiol. 2016;111:38. PMC4856717, F1

Overview of the main pathways involved in CD40-TRAF signaling. a TRAF 2/3/5 induces about 40 % of TNF production; however, they do not influence (canonical) NF-κB. Therefore, an alternative pathway must be present. Based on data from B-cells, this is most likely the non-canonical NF-κB pathway. b TRAF 2/3/5 is required for the IKK-complex; however, they do not influence (canonical) NF-κB. Therefore, an alternative pathway is likely present. c Much of the downstream targets of CD40-TRAF signaling still need to be uncovered. Of the majority of molecules produces by macrophages in response to CD40 signaling, no TRAF molecule or further pathway has been determined

Candidate Homo sapiens genes, from OCR of the figure and alias matching: CD40, CCL2, TNF, CD80, CD86
Candidate Mus musculus genes, from OCR of the figure and alias matching: Cd40, Ccl2, Tnf, Cd80, Cd86
